Category: 3.2.1.- Glycosidases
Organism: Homo sapiens
Source: scConnect, family

Members (6):
1. AMY2A, GAA, GBA1, HPSE, KL, MGAM